Target: CGRP receptor
Class: G protein-coupled receptor
Family: Calcitonin receptors
Subunits: RAMP1|calcitonin receptor-like receptor

Ligands:
Endogenous: α-CGRP [CALCA] (agonist, full agonist; pKi 9.7-10.0; human; PMID 9620797, 11693189)
Endogenous: α-CGRP [Calca|Calca] (agonist, full agonist; pIC50 8.2-8.9; rat; PMID 10854696, 10342881, 10767413, 11556887)
Endogenous: α-CGRP [Calca|Calca] (agonist, full agonist; pIC50 8.2; mouse; PMID 14609735)
Endogenous: β-CGRP [CALCB] (agonist, full agonist; pKi 9.9-11.0; human; PMID 9620797, 11693189)
Endogenous: β-CGRP [Calcb] (agonist, full agonist; pIC50 8.2-9.3; rat; PMID 10854696, 10342881, 10767413, 11556887)
Endogenous: adrenomedullin [Adm] (agonist, full agonist; pIC50 6.8-8.8; rat; PMID 10854696, 11556887)
Endogenous: adrenomedullin [ADM] (agonist, full agonist; pKi 8.1; human; PMID 9620797, 11693189)
Endogenous: adrenomedullin 2/intermedin [ADM2] (agonist, full agonist; pEC50 7.5-9.1; human; PMID 21658025)
Approved drug: atogepant (antagonist; pKi 10.8; human)
Approved drug: erenumab (antagonist; pKB 8.3-9.1; human; PMID 37580864)
Approved drug: rimegepant (antagonist; pKB 9.6; human; PMID 32973499)
Approved drug: ubrogepant (antagonist; pKB 10.8; human; PMID 31992609)
Approved drug: zavegepant (antagonist; pKi 10.6; human; PMID 33096162)
Approved drug: zavegepant (antagonist; pKB 10.7; human; PMID 23632269)
Approved drug: erenumab (antibody, antagonist, selective; pKi 10.7; human; PMID 26559125)
[125I]αCGRP (mouse, rat) (agonist, full agonist; human)
[125I]αCGRP (agonist, full agonist; pKd 10.0; human)
[Cys(ACM)2,7]CGRP (agonist, partial agonist; pKi 8.0; human; PMID 11693189)
[Cys(Et)2,7]α-CGRP (human) (agonist, full agonist; pKi 10.5; human; PMID 15794944)
adrenomedullin [Adm] (agonist, full agonist; pIC50 7.6; mouse; PMID 14609735)
α-CGRP-(8-37) (human) (antagonist; pKi 9.2-9.6; human; PMID 9620797, 11693189)
α-CGRP-(8-37) (rat) (antagonist; pIC50 8.2-8.9; rat; PMID 10854696, 10342881, 10767413, 11556887)
HTL22562 (antagonist; pKi 10.5; human; PMID 32558564)
compound 49 [PMID: 24405707] (antagonist; pKi 10.5; human; PMID 24405707)
compound 8 [Avgoustou et al., 2020] (antagonist; pIC50 9.1; human)
dC2_049 (antagonist; pIC50 8.4; human)
olcegepant (antagonist; pKi 10.7-11.0; human; PMID 11847213, 10711339, 12970090, 16959943, 24405707)
telcagepant (antagonist; pKi 9.1; human; PMID 18039958)

Rank order of potency: α-CGRP, β-CGRP > adrenomedullin ≥ adrenomedullin 2/intermedin > amylin (Human)
Rank order of potency: α-CGRP, β-CGRP > adrenomedullin ≥ adrenomedullin 2/intermedin > amylin (Mouse)
Rank order of potency: α-CGRP, β-CGRP > adrenomedullin ≥ adrenomedullin 2/intermedin > amylin (None)
Rank order of potency: α-CGRP, β-CGRP > adrenomedullin ≥ adrenomedullin 2/intermedin > amylin (Rat)